Automatic matches of the figure's words to Homo sapiens gene names (unchecked): VEGFA, TRAF2, HGF, AN, CCT2, TNF, TS13, HMGB1, CCL2

Caption: Metacore™ map showing the signaling context of the genes contained in the “Vascular endothelial cell damage in SLE” pathway. Genes upregulated by 4 h IL-1β treatment are marked by red thermometer icons. Data are from three independent experiments.
Paper: Gene Ontology Analysis for Drug Targets of the Whole Genome Transcriptome of Human Vascular Endothelial Cells in Response to Proinflammatory IL-1. Tom Skaria, et al. Front Pharmacol. 2019;10:414. PMC6491677, F1
Pathway figure: Metacore™ map showing the signaling context of the genes contained in the “Vascular endothelial cell damage in SLE” pathway
